Regulation of cellular senescence enabled by hsf4 Drer
Organism: Danio rerio
Type: Gene Ontology causal activity model

Activities:
1. activity of hsf4 [PMID 34339841]
   is causally upstream of or within regulation of cellular senescence [PMID 34339841]

Gene products: hsf4